Adgrg3 (MGI:MGI:1859670)
GO-CAM causal activity model. Organism: Mus musculus.

Other statements:
- Adgrg3 (located in plasma membrane) [PMID 10825203]